Cholesterol Regulatory Pathway (SBML model, repository KevinJChen/cellcollective) (part 1 of 2)

Publication: PMID 19025648

BACKGROUND: Qualitative dynamics of small gene regulatory networks have been studied in quite some details both with synchronous and asynchronous analysis. However, both methods have their drawbacks: synchronous analysis leads to spurious attractors and asynchronous analysis lacks computational efficiency, which is a problem to simulate large networks. We addressed this question through the analysis of a major biosynthesis pathway. Indeed the cholesterol synthesis pathway plays a pivotal role in dislypidemia and, ultimately, in cancer through intermediates such as mevalonate, farnesyl pyrophosphate and geranyl geranyl pyrophosphate, but no dynamic model of this pathway has been proposed until now. RESULTS: We set up a computational framework to dynamically analyze large biological networks. This framework associates a classical and computationally efficient synchronous Boolean analysis with a newly introduced method based on Markov chains, which identifies spurious cycles among the results of the synchronous simulation. Based on this method, we present here the results of the analysis of the cholesterol biosynthesis pathway and its physiological regulation by the Sterol Response Element Binding Proteins (SREBPs), as well as the modeling of the action of statins, inhibitor drugs, on this pathway. The in silico experiments show the blockade of the cholesterol endogenous synthesis by statins and its regulation by SREPBs, in full agreement with the known biochemical features of the pathway. CONCLUSION: We believe that the method described here to identify spurious cycles opens new routes to compute large and biologically relevant models, thanks to the computational efficiency of synchronous simulation. Furthermore, to the best of our knowledge, we present here the first dynamic systems biology model of the human cholesterol pathway and several of its key regulatory control elements, hoping it would provide a good basis to perform in silico experiments and confront the resulting properties with published and experimental data. The model of the cholesterol pathway and its regulation, along with Boolean formulae used for simulation are available on our web site http://Bioinformaticsu613.free.fr. Graphical results of the simulation are also shown online. The SBML model is available in the BioModels database http://www.ebi.ac.uk/biomodels/ with submission ID: MODEL0568648427.

Compartments: cytosol

Species
- Cyp51_gene: symbol S_1; initial 0; levels 0-1. CYP51A1 cytochrome P450, family 51, subfamily A, polypeptide 1 [ Homo sapiens (human) ], Gene ID: 1595
- Squaline: symbol S_2; initial 0; levels 0-1. Squalene Molecular Formula: C
- Acetyl_CoA_acetyltransferase_gene: symbol S_3; initial 0; levels 0-1. Gene that transcribes acetyl coenzyme A transferase. There are two forms of acetyl coenzyme A transferase, mitochondrial and cytosolic. Mitochondrial: ACAT1
- Acetyl_CoA_acetyltransferase_RNA: symbol S_4; initial 0; levels 0-1. RNA transcript from either Mitochondrial: ACAT1
- Desmosterol: symbol S_5; initial 0; levels 0-1. Desmosterol Molecular Formula:
- HMG_CoA_Synthase_gene: symbol S_6; initial 0; levels 0-1. Two genes to produce the two HMG synthase proteins which function in the mitochondria or cytoplasm: HMGCS2 ? 3-hydroxy-3-methylglutaryl-CoA synthase 2 (mitochondr
- Mevalonyl_pyrophosphate: symbol S_7; initial 0; levels 0-1. 5-diphosphomevalonic acid Molecular Formula: C
- Cholesterol: symbol S_8; initial 0; levels 0-1. Important biological molecule and precursor to vitamins and steroids. PubChem ID:5997
- Mevalonic_Acid: symbol S_9; initial 0; levels 0-1. Mevalonic Acid Molecular Formula: C
- HMG_CoA_Synthase_RNA: symbol S_10; initial 0; levels 0-1. Transcripts of either of the two genes to produce the two HMG synthase proteins which function in the mitochondria or cytoplasm:
- Insig_SREBP_SCAP: symbol S_11; initial 0; levels 0-1. Complex of proteins containing Insig1, SREBP (mostly SREBP2 but to a lesser degree SREBP1) and SCAP: Insulin-induced gene 1 protein (Homo sapiens), UniProt ID: O15503
- Farnesyl_pyrophosphate: symbol S_12; initial 0; levels 0-1. farnesyl pyrophosphate Molecular Formula: C
- HMG_CoA_Reductase_RNA: symbol S_13; initial 0; levels 0-1. Transcript of: HMGCR ? 3-hydroxy-3-methylglutaryl-CoA reductase [Homo sapiens]
- Lanosterol: symbol S_14; initial 0; levels 0-1. Lanosterol Molecular Formula: C
- Dimethyl_allyl_pyrophosphate: symbol S_15; initial 0; levels 0-1. 3,3-dimethylallyl pyrophosphate Molecular Formula: C
- Acetyl_CoA: symbol S_16; initial 0; levels 0-1. Acetyl Coenzyme A Molecular Formula:
- Cyp51: symbol S_17; initial 0; levels 0-1. Lanosterol 14-alpha demethylase UniProt ID: Q16850
- SREBP_SCAP: symbol S_18; initial 0; levels 0-1. Complex of SREBP (mostly SREBP2 but to a lesser degree SREBP1) and SCAP: Sterol regulatory element-binding protein 1(Homo sapiens), UniProt ID: P36956 Sterol regulatory element-binding protein 2 (Homo sapines),
- HMG_CoA: symbol S_19; initial 0; levels 0-1. 3-hydroxy-3-methylglutaryl-coenzyme A Molecular Formula: C
- Acetoacetyl_CoA: symbol S_20; initial 0; levels 0-1. Acetoacetyl CoA Molecular Formula:
- Statins: symbol S_21; initial 0; levels 0-1. A family of drugs that are HMG-CoA reductase inhibitors that lower cholesterol by inhibiting the enzyme HMG-CoA reductase, which is rate-limiting in the cholesterol synthesis pathway [1]. A potent example of a statin is: Lovastatin,
- Isopentenyl_pyrophosphate: symbol S_22; initial 0; levels 0-1. isopentenyl pyrophosphate Molecular Formula: C
- HMG_CoA_Reductase: symbol S_23; initial 0; levels 0-1. 3-hydroxy-3-methylglutaryl-coenzyme A reductase UniProt ID: P04035
- Acetyl_CoA_acetyltransferase: symbol S_24; initial 0; levels 0-1. Can exist in the mitochondria or in the cytosol. Acetyl-CoA acetyltransferase, cytosolic (Homo sapiens), UniProt ID:Q9BWD1 Ac